ETAA1 (Ewing tumor-associated antigen 1)
Signalling relations curated in SPIKE. Organism: Homo sapiens.

Upstream: ATM regulates (effect not stated) ETAA1 by phosphorylation [Matsuoka 2007, PMID 17525332]